Relations of Homo sapiens REX1BD in Comparative Toxicogenomics Database, through Pathway Commons
Gene-to-gene relations here were derived automatically, often by joining two papers through a shared chemical. They need not mean that one gene acts on the other.

REX1BD has its expression controlled by INS [PMID 28628672].
REX1BD is affected by 3-isobutyl-1-methyl-7H-xanthine [PMID 28628672]; Aflatoxin B2 alpha [PMID 30157460]; Lactic Acid [PMID 30851411]; aflatoxin B1 [PMID 30157460]; aristolochic acid A [PMID 33212167]; benzo[a]pyrene [PMID 20106945, 27901495, 30157460]; bisphenol F [PMID 28628672]; cisplatin [PMID 27392435]; cyclosporin A [PMID 27989131]; dexamethasone [PMID 28628672]; dicrotophos [PMID 28302478]; indometacin [PMID 28628672]; menadione [PMID 20044591]; paracetamol [PMID 29067470, 33387578]; sunitinib [PMID 31533062]; temozolomide [PMID 31758290]; tris(2-butoxyethyl) phosphate [PMID 29024780].